BAX: pathway-derived functional interactions
Reactome functional interaction network. Organism: Homo sapiens.

- BAX acts on [activation] AIFM1, APAF1, CYCS, DIABLO.
- BAX acts on and is inhibited (-) by [activation, inhibition] GSN.
- BAX is acted on by [activation] NELFB, NTRK3, TP53.
- BAX is acted on by [expression control] CTCF, EP300, RAD21, YY1.
- BAX is functionally linked, without direction, to [predicted, same complex, same reaction] BCL2L1.
- BAX is functionally linked, without direction, to [same complex, shared input] BCL2, BID, SFN, SIRT1, XRCC6.
- BAX is functionally linked, without direction, to [same reaction] GSDMD, GSDME.